MNXR203952: reaction in the MetaNetX namespace

Reaction: 2 NADH + 2 acetyl-CoA + 2 FADH2 + 3-S-hydroxy-pravastatin-tetranor-CoA + 6 H(+) + O2 = 2 FAD + 3-S-hydroxy-pravastatin-CoA + 2 CoA + 2 NAD(+) + 2 H2O
Mass and charge balanced.
Compounds:
- NADH (MNXM10; chebi:57945), C21H27N7O14P2, charge -2, SMILES NC(=O)C1=CN([C@@H]2O[C@H](COP(=O)([O-])OP(=O)([O-])OC[C@H]3O[C@@H](N4C=NC5=C4N=CN=C5N)[C@H](O)[C@@H]3O)[C@@H](O)[C@H]2O)C=CC1
- acetyl-CoA (MNXM1104266; chebi:57288), C23H34N7O17P3S, charge -4, SMILES CC(=O)SCCNC(=O)CCNC(=O)[C@H](O)C(C)(C)COP(=O)([O-])OP(=O)([O-])OC[C@H]1O[C@@H](N2C=NC3=C2N=CN=C3N)[C@H](O)[C@@H]1OP(=O)([O-])[O-]
- FADH2 (MNXM1105762; chebi:58307), C27H33N9O15P2, charge -2, SMILES CC1=CC2=C(C=C1C)N(C[C@H](O)[C@H](O)[C@H](O)COP(=O)([O-])OP(=O)([O-])OC[C@H]1O[C@@H](N3C=NC4=C3N=CN=C4N)[C@H](O)[C@@H]1O)C1=C(N2)C(=O)NC(=O)N1
- 3-S-hydroxy-pravastatin-tetranor-CoA (MNXM1581191; vmhM:3hpvstetcoa), C40H59N7NaO21P3S, charge -4, SMILES CC(O)C(C)C(=O)OC1CC(O)C=C2C=CC(C)C(CCC(=O)SCCN=C([O-])CCN=C([O-])C(O)C(C)(C)COP(=O)(O)OP(=O)(O)OCC3OC(N4C=NC5=C(N)N=CN=C54)C(O)C3OP(=O)([O-])[O-])C21.[H].[Na]
- H(+) (MNXM1; mnx:PROTON), H, charge 1, SMILES [H+]
- O2 (MNXM735438; chebi:15379), O2, charge 0, SMILES O=O
- FAD (MNXM1364149; chebi:57692), C27H33N9O15P2, charge 0, SMILES CC1=CC2=C(C=C1C)N(C[C@H](O)[C@H](O)[C@H](O)COP(=O)(O)OP(=O)(O)OC[C@H]1O[C@@H](N3C=NC4=C3N=CN=C4N)[C@H](O)[C@@H]1O)C1=NC(=O)NC(=O)C1=N2
- 3-S-hydroxy-pravastatin-CoA (MNXM1581189; vmhM:3hpvscoa), C44H67N7NaO23P3S, charge -4, SMILES CC(O)C(C)C(=O)OC1CC(O)C=C2C=CC(C)C(CCC(O)CC(O)CC(=O)SCCN=C([O-])CCN=C([O-])C(O)C(C)(C)COP(=O)(O)OP(=O)(O)OCC3OC(N4C=NC5=C(N)N=CN=C54)C(O)C3OP(=O)([O-])[O-])C21.[H].[Na]
- CoA (MNXM727276; chebi:57287), C21H32N7O16P3S, charge -4, SMILES CC(C)(COP(=O)([O-])OP(=O)([O-])OC[C@H]1O[C@@H](N2C=NC3=C2N=CN=C3N)[C@H](O)[C@@H]1OP(=O)([O-])[O-])[C@@H](O)C(=O)NCCC(=O)NCCS
- NAD(+) (MNXM8; chebi:57540), C21H26N7O14P2, charge -1, SMILES NC(=O)C1=CC=C[N+]([C@@H]2O[C@H](COP(=O)([O-])OP(=O)([O-])OC[C@H]3O[C@@H](N4C=NC5=C4N=CN=C5N)[C@H](O)[C@@H]3O)[C@@H](O)[C@H]2O)=C1
- H2O (WATER; mnx:WATER), H2O, charge 0, SMILES [H]O[H]

The same reaction in each source database:
- VMH 3HPVSTETCOAhcm: 2 Water + 2 Nicotinamide adenine dinucleotide + 2 Coenzyme A + 2 Flavin adenine dinucleotide oxidized + 3-S-hydroxy-pravastatin-CoA => O2 + 2 h + 2 Nicotinamide adenine dinucleotide - reduced + 2 Acetyl-CoA + 2 Flavin adenine dinucleotide reduced + 3-S-hydroxy-pravastatin-tetranor-CoA
